Pathway: GMP biosynthesis
Organism: Zymomonas mobilis subsp. mobilis (strain ATCC 31821 / ZM4 / CP4)

Class: Purine metabolism

Sub-pathway: GMP from XMP (L-Gln route)
Step 1 of 1: GMP synthase [glutamine-hydrolyzing], gene guaA (ZMO1267), UniProt Q5NN19, EC 6.3.5.2
  XMP + L-glutamine + ATP + H2O = GMP + L-glutamate + AMP + diphosphate + 2 H(+) [RHEA:11680]
  Evidence for the pathway: by sequence model
